Reaction: CTP (MNXM1103718) + H(+) (MNXM1) + 2,3-bis-O-(geranylgeranyl)-sn-glycerol 1-phosphate (MNXM741317) = diphosphate (MNXM11) + CDP-2,3-bis-O-(geranylgeranyl)-sn-glycerol (MNXM2005)
Mass and charge balanced.

The same reaction in each source database:
- KEGG: CTP + 2,3-Bis-(O-geranylgeranyl)-sn-glycerol 1-phosphate <=> Diphosphate + CDP-2,3-bis-(O-geranylgeranyl)-sn-glycerol
- MetaCyc: 2,3-bis-O-geranylgeranyl-sn-glycerol 1-phosphate + CTP + H+ => CDP-2,3-bis-O-geranylgeranyl-sn-glycerol + diphosphate
- Rhea: 2,3-bis-O-(geranylgeranyl)-sn-glycerol 1-phosphate + CTP + H(+) = CDP-2,3-bis-O-(geranylgeranyl)-sn-glycerol + diphosphate
- ModelSEED: CTP + 2,3-Bis-O-(geranylgeranyl)glycerol 1-phosphate = PPi + CDP-2,3-bis-O-(geranylgeranyl)-sn-glycerol

Names: CTP:2,3-bis-(O-geranylgeranyl)-sn-glycerol-1-phosphate cytidylyltransferase; CTP:2,3-bis-O-(geranylgeranyl)-sn-glycerol-1-phosphate cytidylyltransferase; CDP-2,3-di-O-geranylgeranyl-sn-glycerol synthase; CDP-archaeol synthase; CTP:2,3-GG-GP ether cytidylyltransferase; CTP:2,3-bis-O-(geranylgeranyl)-sn-glycero-1-phosphate cytidylyltransferase; CTP:2,3-bis-O-(geranylgeranyl)-sn-glycerol-1-phosphatecytidylyltransferase; CTP:2,3-di-O-geranylgeranyl-sn-glycero-1-phosphate cytidyltransferase; R08966; RXN-9995.p; CDP-2,3-bis-(O-geranylgeranyl)-sn-glycerol synthase
EC numbers: 2.7.7.67 (CDP-2,3-bis-(O-geranylgeranyl)-sn-glycerol synthase)
Source identifiers: KEGG R08966, MetaCyc RXN-9995, Rhea 25690, ModelSEED rxn14345, ModelSEED rxn25970
MetaNetX MNXR112455
